ZNF577: pathway-derived functional interactions
Reactome functional interaction network. Organism: Homo sapiens.

ZNF577 is acted on by [expression control] YY1.